Possible Homo sapiens genes, matched automatically to the figure's text: TF, IRF7, IRF3, IFNAR1, IFNAR2

Caption: ERRγ-mediated type I IFN production by poly (I:C), and its potential impact on ER-mediated functions and diseases. (A) Estrogen receptors (ERs) are involved in human health and diseases. There is a crosstalk between IFNs and ER signaling in host defense. ERRs may regulate ER-mediated target genes by binding to ER binding sites. (B) MDA5 and RIG-I are involved in poly (I:C)-mediated ERRγ induction through JNK/AP-1 pathway. ERRγ induces expression of IFNα and IFNβ by binding to their promoters. Anti-IFNAR1 antibodies block ERRγ induction, suggesting a potential positive feedback loop between ERRγ and type I IFNs. TF: transcriptional factor
Paper: ERRγ, a new player in the type I IFN arena. Chuan Xu, et al. J Leukoc Biol. ;109(5):857-859. PMC8785230, F1
Pathway figure: ERRG, a new player in the type I IFN arena
